Pathway figure: SPINKs in Tumors: Potential Therapeutic Targets
Paper: SPINKs in Tumors: Potential Therapeutic Targets. Chengcheng Liao, et al. Front Oncol. 2022;12:833741. PMC8873584, F1
Candidate Homo sapiens genes, from OCR of the figure and alias matching: EBP, STAT3, SOX2, AR

Caption: SPINK1 regulates the fate of tumor cells. (A) DNA damage in stromal cells leads to increased expression of SPINK1 mediated by NF-κB, activating protein-1 (AP-1) and C/EBP. (B) SPINK1 binds to EGFR to activate the EGFR signaling pathway. (C) IL-6/STAT3 axis regulates the expression of SPINK1. (D) Androgen receptor regulates the expression of SPINK1. (E) SOX2 is recruited to the SPINK1 promoter leading to SPINK1 upregulation.
